emp (ZFIN:ZDB-GENE-070117-2039)
GO-CAM causal activity model. Organism: Danio rerio.

Annotated activities:
- ZDB-GENE-070117-2039 acts causally upstream of or within otolith formation [PMID 9007247]